A KEGG ortholog group

## Functional classification
- KEGG Orthology (KO) > Brite Hierarchies > Protein families: metabolism > Polyketide biosynthesis proteins
- Enzymes > 2. Transferases > 2.3  Acyltransferases > 2.3.1  Transferring groups other than aminoacyl groups > 2.3.1.177  3,5-dihydroxybiphenyl synthase
- Enzymes > 2. Transferases > 2.3  Acyltransferases > 2.3.1  Transferring groups other than aminoacyl groups > 2.3.1.208  4-hydroxycoumarin synthase
- Polyketide biosynthesis proteins > Polyketide synthase (PKS) > Type III PKS > Plant type

The ortholog described above: 3,5-dihydroxybiphenyl/4-hydroxycoumarin synthase
KEGG ortholog K21384
Symbol: BIS
EC: 2.3.1.177, 2.3.1.208

## References
- Liu B et al. Biphenyl synthase, a novel type III polyketide synthase. Planta 225:1495-503 (2007) PMID:17109150 [EC:2.3.1.117]
- Liu B et al. A novel 4-hydroxycoumarin biosynthetic pathway. Plant Mol Biol 72:17-25 (2010) PMID:19757094 [EC:2.3.1.208]
